# AQP5
Type: protein
Organism: Homo sapiens
Identifier: P55064
Protein name: Aquaporin-5

Curated causal relations that act on it:
PKA (protein family: PRKACA, PRKACG, PRKACB) up-regulates the activity of AQP5 by phosphorylation at Ser156 (STDSRRTsPVGSPAL).
  Evidence (PMID 26569106; Homo sapiens, HEK-293 cell): AQP5 can be directly phosphorylated by PKA at Ser 156  Our data hint at a mechanism whereby phosphorylation of Ser 156 in AQP5 increases its membrane localization, thereby enhancing cancer cell proliferation.

PRKACA (cAMP-dependent protein kinase catalytic subunit alpha) up-regulates the activity of AQP5 by phosphorylation at Ser156 (STDSRRTsPVGSPAL).
  Evidence (PMID 26569106; Homo sapiens, HEK-293 cell): AQP5 can be directly phosphorylated by PKA at Ser 156  Our data hint at a mechanism whereby phosphorylation of Ser 156 in AQP5 increases its membrane localization, thereby enhancing cancer cell proliferation.